A pathway in Homo sapiens.

How the pathway is wired (the order is not curated; it follows the arrows of the diagram):
1. PSC leads to Ectoderm (inhibited by (MIR302C, MIR302E, MIR302D, MIR302A, MIR302B), MIR1-1, (MIR133A2, MIR133A1, MIR133B))
2. PSC leads to mesoderm (promoted by (MIR133A2, MIR133B, MIR133A1), MIR1-1)
3. PSC leads to endoderm (inhibited by MIR1-1, MIR109, (MIR133A2, MIR133A1, MIR133B), (MIR24-1 (MIR3074), MIR24-2); promoted by MIR122 (MIR3591), MIR192)
4. Ectoderm leads to Keratinocytes (promoted by MIR203 (MIR203A))
5. Ectoderm leads to Neural Crest
6. Ectoderm leads to Neural Stem Cell
7. Neural Crest + MIR143 leads to smooth muscle (promoted by MIR145)
8. Neural Stem Cell leads to Astrocytes
9. mesoderm leads to Skeletal (promoted by MIR214, MIR206, MIR1-1, (MIR486-1, MIR486-2), (MIR26A1, MIR26A2); inhibited by (MIR133A1, MIR133A2, MIR133B), MIR221, MIR222)
10. mesoderm leads to chondocyte (inhibited by (MIR199A1, MIR199A2))
11. mesoderm leads to Cardiac (inhibited by (MIR133A2, MIR133A1, MIR133B); promoted by MIR1-1)
12. mesoderm leads to Osteoblast (promoted by MIR296, MIR2861)
13. mesoderm leads to Lymphoid
14. Lymphoid leads to T-Cells (promoted by MIR150)
15. Myeloid leads to Monocytes (inhibited by MIR20A, MIR17, MIR106A)
16. Myeloid leads to Granulocytes (inhibited by MIR223)
17. Myeloid leads to Red Blood Cells (inhibited by MIR221, MIR155, MIR150, MIR222; promoted by MIR451A, (MIR16-2, MIR16-1))
18. (MIR302C, MIR302E, MIR302D, MIR302A, MIR302B) leads to (LEFTY2, LEFTY1)
19. (LEFTY2, LEFTY1) leads to [TGF-beta]
20. SRF inhibits (MIR133A2, MIR133B, MIR133A1); (MIR133A2, MIR133B, MIR133A1) inhibits SRF
21. SRF inhibits MIR1-1
22. SRF inhibits (MIR133A1, MIR133A2, MIR133B); (MIR133A1, MIR133A2, MIR133B) inhibits SRF
23. MIR1-1 -- (MEF2B, MEF2C, MEF2D, MEF2A)
24. (MEF2B, MEF2C, MEF2D, MEF2A) -- (MIR133A1, MIR133A2, MIR133B)
25. HDAC5 inhibits (MIR9-3, MIR9-2, MIR9-1)
26. (MIR9-3, MIR9-2, MIR9-1) inhibits (TLX1, TLX3, TLX2)
27. (TLX1, TLX3, TLX2) inhibits (MIR9-3, MIR9-2, MIR9-1)
28. MIR143 -- SRF
29. SRF -- MIR145
30. SRF inhibits (MIR133A2, MIR133A1, MIR133B)
31. MIR1-1 -- MYOD1
32. MYOD1 -- (MIR133A2, MIR133A1, MIR133B)
33. RUNX2 leads to MIR145
34. ? modifies STAT3 (inhibited by (MIR9-3, MIR9-2, MIR9-1), MIR124-1)
35. (MEF2C, MEF2B, MEF2A, MEF2D) -- MIR1-1
36. (MEF2C, MEF2B, MEF2A, MEF2D) -- (MIR133A2, MIR133A1, MIR133B)
37. EZH2 inhibits MIR214
38. MIR214 inhibits EZH2
39. (MIR486-1, MIR486-2) inhibits PAX7
40. PAX7 leads to ID2
41. ID2 inhibits MYOD1
42. MYOD1 leads to (MIR486-1, MIR486-2)
43. MYOD1 leads to MIR206
44. MIR206 inhibits PAX7

Also drawn, without a connecting line: ELK2; OCT4; KLF4; SOX2

Members (69): MIR155, TLX1, MIR221, MIR206, MIR150, MIR223, SOX2, STAT3, MIR143, MIR181C, MIR133A2, MIR3074, MIR2861, MIR486-1, MIR451A, MIR26A1, SRF, MYOD1, MEF2B, MIR302C, TLX3, MIR222, EZH2, MIR133B, MIR146B, TLX2, HDAC5, MIR145, MIR9-3, MIR128-1, MIR302E, LEFTY2, MIR199A1, MIR9-2, ID2, MIR1-1, MIR181A1, MEF2C, KLF4, MIR133A1, MIR199A2, MIR26A2, MIR203A, LEFTY1, PAX7, MEF2D, MIR181B1, MIR192, MIR302D, MIR146A, MIR181B2, MIR106A, MEF2A, MIR296, MIR124-1, MIR20A, MIR3591, MIR17, MIR181D, RUNX2, MIR24-2, MIR9-1, MIR16-2, MIR214, MIR16-1, MIR181A2, MIR302A, MIR302B, MIR486-2

Pathway name: Cell differentiation - expanded index
Homo sapiens pathway, WikiPathways WP2023
Classified as: astrocyte; neuronal stem cell; cell of skeletal muscle; cardiac muscle cell; pluripotent stem cell; erythrocyte; monocyte; osteoblast; neuron; smooth muscle cell; keratinocyte; signaling pathway pertinent to development; T cell; glial cell; chondrocyte

Proteins and miRNAs associated with major cell type differentiation pathways.

Proteins on this pathway have targeted assays available via the CPTAC Assay Portal.

Linked pathways: TGF-beta